ACP3
Type: protein
Organism: Homo sapiens
Identifier: P15309
Protein name: Prostatic acid phosphatase

Targets:
1. ACP3 up-regulates the quantity of adenosine (small molecule) by chemical modification. PMID 18940592
2. ACP3 down-regulates the quantity of AMP (small molecule) by chemical modification. PMID 18940592